Regulon: FucR regulon
Organism: Bacteroides plebeius DSM 17135
Source: RegPrecise 3
Regulator type: Transcription factor
Regulation mode: repressor
Size: 5 genes in 1 operons
Method: comparative genomics reconstruction; positions are relative to the first gene's start codon
Biological process: Fucose utilization
Effector: Fucose
Regulator family: GntR/Others
Regulator locus tag: BACPLE_02898
Regulog: FucR - Bacteroidaceae

Regulated operons:
- fucR-fucI-fucA-fucK-fucP. Site: CTTTGTGTCAGGATAGTTCAGCACAG at -39 (score 5.8). Genes: fucR (BACPLE_02898): Transcriptional regulator of fucose utilization, GntR family; fucI (BACPLE_02897): L-fucose isomerase (EC 5.3.1.25); fucA (BACPLE_02896): L-fuculose phosphate aldolase (EC 4.1.2.17); fucK (BACPLE_02895): L-fuculokinase (EC 2.7.1.51); fucP (BACPLE_02894): L-fucose permease.
